Curated chemical-gene interactions, Comparative Toxicogenomics Database
Organism: Homo sapiens

Effects on cell and tissue processes:
- [Ribavirin affects amino acid metabolic process] which results in decreased abundance of the compound, in Lung, Cell Line, Tumor (PMID 36529159)

Compound: N-carbamylglutamate (MeSH C006895)
